L-sorbose degradation: steps and enzymes across species

Class: Carbohydrate degradation. Curated in 1 organisms.

Members:
- Sorbose reductase SOU1 (EC 1.1.1.289), 1 protein: D-sorbitol + NADP(+) = keto-L-sorbose + NADPH + H(+)
